Organism: Shigella boydii serotype 18 (strain CDC 3083-94 / BS512)

Member: Undecaprenyl phosphate-alpha-4-amino-4-deoxy-L-arabinose arabinosyl transferase, gene arnT (SbBS512_E2633), UniProt B2TW40, EC 2.4.2.43
  4-amino-4-deoxy-alpha-L-arabinopyranosyl di-trans,octa-cis-undecaprenyl phosphate + lipid IVA = lipid IIA + di-trans,octa-cis-undecaprenyl phosphate.
  Location: Cell inner membrane; Multi-pass membrane protein
  Function: Catalyzes the transfer of the L-Ara4N moiety of the glycolipid undecaprenyl phosphate-alpha-L-Ara4N to lipid A. The modified arabinose is attached to lipid A and is required for resistance to polymyxin and cationic antimicrobial peptides.
  Evidence for the pathway: by sequence model

Pathway: 4-amino-4-deoxy-beta-L-arabinose-lipid A biosynthesis (lipopolysaccharide metabolism) in Shigella boydii serotype 18 (strain CDC 3083-94 / BS512).
